# HSD17B3 (17-beta-hydroxysteroid dehydrogenase type 3, P37058, 1), Homo sapiens

Lipid metabolism enzyme curated in SwissLipids (SLP:000001270). Curated reactions: 8.

1. androst-4-ene-3,17-dione + NADPH + H(+) => testosterone + NADP(+) (RHEA:14983)
2. estrone + NADPH + H(+) => 17beta-estradiol + NADP(+) (RHEA:24618)
3. H+ + 3beta-hydroxyandrost-5-en-17-one + NADPH => androst-5-en-3beta,17beta-diol + NADP+ (RHEA:46629)
4. 5alpha-androstan-3,17-dione + NADPH + H(+) => 17beta-hydroxy-5alpha-androstan-3-one + NADP(+) (RHEA:42122)
5. androsterone + NADPH + H+ => 5alpha-androstane-3alpha,17beta-diol + NADP+ (RHEA:42157)
6. 1 H+ + 1 3beta-hydroxy-5alpha-androstan-17-one + 1 NADPH => 1 NADP+ + 1 5alpha-androstane-3beta,17beta-diol (RHEA:53481)
7. 1 androst-4-ene-3,11,17-trione + 1 H+ + 1 NADPH => 1 17beta-hydroxyandrost-4-ene-3,11-dione + 1 NADP+ (RHEA:53485)
8. 1 NADPH + 1 H+ + 1 11beta-hydroxyandrost-4-ene-3,17-dione => 1 NADP+ + 1 11beta,17beta-dihydroxyandrost-4-ene-3-one (RHEA:53489)